Acetylcysteine (part 6 of 23)
Homo sapiens, Comparative Toxicogenomics Database, MeSH D000111

- Acetylcysteine inhibits the reaction [Acrolein promotes the reaction [Lipopolysaccharides results in increased expression of HMGB1 protein]] (PMID 36055550)
- Acetylcysteine inhibits the reaction [Acrolein results in increased expression of HMGB1 protein] (PMID 36055550)
- Acetylcysteine inhibits the reaction [Ethanol results in increased secretion of HMGB1 protein] (PMID 26079697)
- Acetylcysteine affects the reaction [alpha-pyrrolidinononanophenone analog affects the expression of HMOX1 protein] (PMID 38040126)
- Acetylcysteine affects the reaction [Chlorpyrifos affects the expression of HMOX1 protein] (PMID 33930485)
- Acetylcysteine affects the reaction [Pyruvaldehyde affects the expression of HMOX1 protein] (PMID 22917016)
- Acetylcysteine inhibits the reaction [1,12-benzoperylene results in increased expression of HMOX1 mRNA] (PMID 39701484)
- Acetylcysteine inhibits the reaction [[[[15-deoxy-delta(12,14)-prostaglandin J2 results in increased expression of and results in increased activity of HMOX1 protein] which results in increased abundance of Iron] which results in increased abundance of Reactive Oxygen Species] which results in increased expression of MMP1 protein] (PMID 19136476)
- Acetylcysteine inhibits the reaction [2-butenal results in increased expression of HMOX1 protein] (PMID 21238556)
- Acetylcysteine inhibits the reaction [2-xylene results in increased expression of HMOX1 mRNA] (PMID 21144877)
- Acetylcysteine inhibits the reaction [3-O-caffeoyl-1-methylquinic acid results in increased expression of HMOX1 mRNA] (PMID 16631525)
- Acetylcysteine inhibits the reaction [4-(methylthio)-3-butenyl isothiocyanate results in increased expression of HMOX1 mRNA] (PMID 29155359)
- Acetylcysteine inhibits the reaction [4-(methylthio)-3-butenyl isothiocyanate results in increased expression of HMOX1 protein] (PMID 29155359)
- Acetylcysteine inhibits the reaction [Ammonium Chloride results in increased expression of HMOX1 protein] (PMID 27867098)
- Acetylcysteine inhibits the reaction [Arsenic Trioxide results in increased expression of HMOX1 mRNA] (PMID 19350554)
- Acetylcysteine inhibits the reaction [Arsenic Trioxide results in increased expression of HMOX1 protein] (PMID 25003661)
- Acetylcysteine inhibits the reaction [Benzene results in increased expression of HMOX1 mRNA] (PMID 21144877)
- Acetylcysteine inhibits the reaction [bisphenol A results in increased expression of HMOX1 mRNA] (PMID 32023790)
- Acetylcysteine inhibits the reaction [cadmium acetate results in increased expression of HMOX1 protein] (PMID 21787718)
- Acetylcysteine inhibits the reaction [Cadmium Chloride results in increased expression of HMOX1 mRNA] (PMID 20054154, 9545559, 9747510)
- Acetylcysteine inhibits the reaction [Cadmium Chloride results in increased expression of HMOX1 protein] (PMID 16959797, 22659318)
- Acetylcysteine inhibits the reaction [Cadmium results in increased expression of HMOX1 protein] (PMID 16959797)
- Acetylcysteine inhibits the reaction [camphorquinone results in increased expression of HMOX1 protein] (PMID 26658076)
- Acetylcysteine inhibits the reaction [Cannabidiol results in increased expression of HMOX1 protein] (PMID 30349652, 32708634)
- Acetylcysteine inhibits the reaction [Capsaicin results in increased expression of HMOX1 mRNA] (PMID 17979524)
- Acetylcysteine inhibits the reaction [chloropicrin results in increased expression of HMOX1 protein] (PMID 31884112)
- Acetylcysteine inhibits the reaction [Coal Ash results in increased expression of HMOX1 protein] (PMID 21626191)
- Acetylcysteine inhibits the reaction [Curcumin results in increased expression of HMOX1 protein] (PMID 18357586, 20938987)
- Acetylcysteine inhibits the reaction [diallyl trisulfide results in increased expression of HMOX1 protein] (PMID 24489685)
- Acetylcysteine inhibits the reaction [Dinitrochlorobenzene results in increased expression of HMOX1 mRNA] (PMID 19033392)
- Acetylcysteine inhibits the reaction [Docosahexaenoic Acids promotes the reaction [NFE2L2 protein binds to HMOX1 enhancer]] (PMID 26163453)
- Acetylcysteine inhibits the reaction [Docosahexaenoic Acids results in increased expression of HMOX1 protein] (PMID 26163453)
- Acetylcysteine inhibits the reaction [elesclomol results in increased expression of HMOX1 mRNA] (PMID 18723479)
- Acetylcysteine inhibits the reaction [Ethacrynic Acid results in increased expression of HMOX1 mRNA] (PMID 20934533)
- Acetylcysteine inhibits the reaction [Ethacrynic Acid results in increased expression of HMOX1 protein] (PMID 20934533)
- Acetylcysteine inhibits the reaction [Fenretinide results in increased expression of HMOX1 protein] (PMID 25246272)
- Acetylcysteine inhibits the reaction [gallium nitrate results in increased expression of HMOX1 mRNA] (PMID 18586083)
- Acetylcysteine inhibits the reaction [Glucose results in decreased expression of HMOX1 protein] (PMID 39579577)
- Acetylcysteine inhibits the reaction [Hydrogen Peroxide results in increased expression of HMOX1 mRNA] (PMID 9747510)
- Acetylcysteine inhibits the reaction [Hydrogen Peroxide results in increased expression of HMOX1 protein] (PMID 27725188)
- Acetylcysteine inhibits the reaction [Hypochlorous Acid results in increased expression of HMOX1 mRNA] (PMID 18156441)
- Acetylcysteine inhibits the reaction [lead acetate results in increased expression of HMOX1 protein] (PMID 26542248)
- Acetylcysteine inhibits the reaction [Mercury results in increased expression of HMOX1 mRNA] (PMID 26600472)
- Acetylcysteine inhibits the reaction [nickel chloride promotes the reaction [lipopolysaccharide A results in increased expression of HMOX1 protein]] (PMID 16806455)
- Acetylcysteine inhibits the reaction [nickel chloride results in increased expression of HMOX1 mRNA] (PMID 18830972)
- Acetylcysteine inhibits the reaction [Particulate Matter analog results in increased expression of HMOX1 protein] (PMID 16890772)
- Acetylcysteine inhibits the reaction [phenethyl isothiocyanate results in increased expression of HMOX1 mRNA] (PMID 26945724)
- Acetylcysteine inhibits the reaction [phenethyl isothiocyanate results in increased expression of HMOX1 protein] (PMID 25246272, 26945724)
- Acetylcysteine inhibits the reaction [Polychlorinated Biphenyls analog results in increased expression of HMOX1 protein] (PMID 24361488)
- Acetylcysteine inhibits the reaction [Polystyrenes analog results in increased expression of HMOX1 protein] (PMID 37084995)
- Acetylcysteine inhibits the reaction [Potassium Dichromate results in increased expression of HMOX1 mRNA] (PMID 18332044)
- Acetylcysteine inhibits the reaction [Ritonavir results in increased expression of HMOX1 mRNA] (PMID 26968795)
- Acetylcysteine inhibits the reaction [Ritonavir results in increased expression of HMOX1 protein] (PMID 26968795)
- Acetylcysteine inhibits the reaction [Silicon analog results in increased expression of HMOX1 mRNA] (PMID 22263782)
- Acetylcysteine inhibits the reaction [Silver analog results in increased expression of HMOX1 mRNA] (PMID 24126012)
- Acetylcysteine inhibits the reaction [sodium arsenite promotes the reaction [NFE2L2 protein binds to HMOX1 enhancer]] (PMID 26291278)
- Acetylcysteine inhibits the reaction [[sodium arsenite results in increased abundance of arsenite] which results in increased expression of HMOX1 mRNA] (PMID 31272005)
- Acetylcysteine inhibits the reaction [sodium arsenite results in increased expression of HMOX1 mRNA] (PMID 26291278, 9747510)
- Acetylcysteine inhibits the reaction [sodium arsenite results in increased expression of HMOX1 protein] (PMID 16959797, 26291278, 26404762)
- Acetylcysteine inhibits the reaction [sulforaphane results in increased expression of HMOX1 protein] (PMID 22019695, 30965051)
- Acetylcysteine inhibits the reaction [tetrabromobisphenol A results in increased expression of HMOX1 mRNA] (PMID 30951941)
- Acetylcysteine inhibits the reaction [tetrathiomolybdate analog results in increased expression of HMOX1 protein] (PMID 19323979)
- Acetylcysteine inhibits the reaction [thymoquinone results in increased expression of HMOX1 protein] (PMID 24355171)
- Acetylcysteine inhibits the reaction [[tin protoporphyrin IX results in decreased activity of HMOX1 protein] which results in increased chemical synthesis of Reactive Oxygen Species] (PMID 12690112)
- Acetylcysteine inhibits the reaction [Tobacco Smoke Pollution analog results in increased expression of HMOX1 protein] (PMID 26169828)
- Acetylcysteine inhibits the reaction [Toluene results in increased expression of HMOX1 mRNA] (PMID 21144877)
- Acetylcysteine inhibits the reaction [[TYMP protein co-treated with Thymidine] results in increased expression of HMOX1 protein] (PMID 11103787)
- Acetylcysteine inhibits the reaction [Vehicle Emissions analog results in increased expression of HMOX1 protein] (PMID 16890772)
- Acetylcysteine inhibits the reaction [[Vehicle Emissions results in increased abundance of Particulate Matter] which results in increased expression of HMOX1 mRNA] (PMID 32525552)
- Acetylcysteine inhibits the reaction [[Vehicle Emissions results in increased abundance of Particulate Matter] which results in increased expression of HMOX1 protein] (PMID 28013216, 32525552)
- Acetylcysteine inhibits the reaction [Vehicle Emissions results in increased expression of HMOX1 protein] (PMID 22507881)
- Acetylcysteine inhibits the reaction [Zinc results in increased expression of HMOX1 mRNA] (PMID 22564156)
- Acetylcysteine inhibits the reaction [Zinc results in increased expression of HMOX1 protein] (PMID 22564156)
- Acetylcysteine promotes the reaction [Arsenic Trioxide results in increased expression of HMOX1 protein] (PMID 25246272)
- Acetylcysteine promotes the reaction [ginsenoside Rg3 inhibits the reaction [Glucose results in decreased expression of HMOX1 protein]] (PMID 39579577)
- Acetylcysteine promotes the reaction [ochratoxin A results in increased expression of HMOX1 protein] (PMID 38812125)
- Acetylcysteine promotes the reaction [Omeprazole results in increased expression of HMOX1 mRNA] (PMID 27725188)
- Acetylcysteine promotes the reaction [Omeprazole results in increased expression of HMOX1 protein] (PMID 27725188)
- Acetylcysteine promotes the reaction [Oxygen results in increased expression of HMOX1 mRNA] (PMID 9747510)
- [Acetylcysteine results in increased abundance of Glutathione] inhibits the reaction [sodium arsenite results in increased expression of HMOX1 mRNA] (PMID 20020861)
- Acetylcysteine inhibits the reaction [HRAS protein mutant form results in increased susceptibility to sodium arsenite] (PMID 25199681)
- Acetylcysteine inhibits the reaction [SOD2 protein affects the expression of HSD11B2 mRNA] (PMID 18829485)
- Acetylcysteine inhibits the reaction [SOD2 protein affects the expression of HSD17B8 mRNA] (PMID 18829485)
- Acetylcysteine inhibits the reaction [Cadmium Chloride results in decreased activity of HSF1 protein] (PMID 10403520)
- Acetylcysteine inhibits the reaction [Particulate Matter affects the localization of HSF1 protein] (PMID 17922515)
- Acetylcysteine inhibits the reaction [sodium arsenite promotes the reaction [NFE2L2 protein binds to HSF1 promoter]] (PMID 30309986)
- Acetylcysteine inhibits the reaction [Vehicle Emissions affects the localization of HSF1 protein] (PMID 17922515)
- Acetylcysteine inhibits the reaction [bisphenol A promotes the reaction [Selenium deficiency results in increased expression of HSP90AA1 mRNA]] (PMID 37422542)
- Acetylcysteine inhibits the reaction [bisphenol A promotes the reaction [Selenium deficiency results in increased expression of HSP90AA1 protein]] (PMID 37422542)
- Acetylcysteine inhibits the reaction [2,3,5-trichloro-6-phenyl-(1,4)benzoquinone results in increased expression of HSP90B1 protein] (PMID 25950987)
- Acetylcysteine inhibits the reaction [elesclomol results in increased expression of HSPA1A mRNA] (PMID 18723479)
- Acetylcysteine inhibits the reaction [Hypochlorous Acid results in increased expression of HSPA1A protein] (PMID 12231548)
- Acetylcysteine inhibits the reaction [Mercuric Chloride results in increased expression of HSPA1A mRNA] (PMID 16324719)
- Acetylcysteine inhibits the reaction [elesclomol results in increased expression of HSPA1B mRNA] (PMID 18723479)
- 4-phenylbutyric acid promotes the reaction [Acetylcysteine inhibits the reaction [tris(1,3-dichloro-2-propyl)phosphate results in increased expression of HSPA5 protein]] (PMID 27816613)
- [Acetylcysteine co-treated with ginsenoside Rg3] inhibits the reaction [Glucose results in increased expression of HSPA5 protein] (PMID 39579577)
- Acetylcysteine inhibits the reaction [(1-pentyl-1H-indol-3-yl)(2,2,3,3-tetramethylcyclopropyl)methanone results in increased expression of HSPA5 mRNA] (PMID 30502353)
- Acetylcysteine inhibits the reaction [2,3,5-trichloro-6-phenyl-(1,4)benzoquinone results in increased expression of HSPA5 protein] (PMID 25950987)
- Acetylcysteine inhibits the reaction [(4-methyl-1-naphthyl)-(1-pentylindol-3-yl)methanone results in increased expression of HSPA5 mRNA] (PMID 30502353)
- Acetylcysteine inhibits the reaction [Arsenic Trioxide promotes the reaction [Resveratrol results in increased expression of HSPA5 protein]] (PMID 26772155)
- Acetylcysteine inhibits the reaction [Arsenic Trioxide results in increased expression of HSPA5 protein] (PMID 26772155)
- Acetylcysteine inhibits the reaction [Benomyl results in increased expression of HSPA5 protein] (PMID 27784618)
- Acetylcysteine inhibits the reaction [[Cadmium Chloride results in increased abundance of Cadmium] which results in decreased expression of HSPA5 protein] (PMID 34687772)
- Acetylcysteine inhibits the reaction [discretamine results in increased expression of HSPA5 protein] (PMID 32590070)
- Acetylcysteine inhibits the reaction [Ethylmercury Compounds affects the expression of HSPA5 mRNA] (PMID 27511942)
- Acetylcysteine inhibits the reaction [fangchinoline results in increased expression of HSPA5 protein] (PMID 28754437)
- Acetylcysteine inhibits the reaction [hesperetin results in increased expression of HSPA5 protein] (PMID 37487865)
- Acetylcysteine inhibits the reaction [hydroquinone results in increased expression of HSPA5 protein] (PMID 37148176)
- Acetylcysteine inhibits the reaction [plumbagin results in increased expression of HSPA5 protein] (PMID 31276663)
- Acetylcysteine inhibits the reaction [pterostilbene results in increased expression of HSPA5 protein] (PMID 25341683)
- Acetylcysteine inhibits the reaction [Resveratrol promotes the reaction [Arsenic Trioxide results in increased expression of HSPA5 protein]] (PMID 26772155)
- Acetylcysteine inhibits the reaction [Resveratrol results in increased expression of HSPA5 protein] (PMID 26772155)
- Acetylcysteine inhibits the reaction [sodium arsenite results in increased expression of HSPA5 protein] (PMID 32506763)
- Acetylcysteine inhibits the reaction [tris(1,3-dichloro-2-propyl)phosphate results in increased expression of HSPA5 protein] (PMID 27816613)
- Acetylcysteine inhibits the reaction [Ursolic Acid results in increased expression of HSPA5 protein] (PMID 24802810)
- Acetylcysteine promotes the reaction [4-phenylbutyric acid inhibits the reaction [tris(1,3-dichloro-2-propyl)phosphate results in increased expression of HSPA5 protein]] (PMID 27816613)
- Acetylcysteine inhibits the reaction [bisphenol A promotes the reaction [Selenium deficiency results in increased expression of HSPD1 mRNA]] (PMID 37422542)
- Acetylcysteine inhibits the reaction [bisphenol A promotes the reaction [Selenium deficiency results in increased expression of HSPD1 protein]] (PMID 37422542)
- Acetylcysteine inhibits the reaction [Chlorine results in increased expression of HSPD1 protein] (PMID 35065218)
- Acetylcysteine inhibits the reaction [Rotenone results in increased expression of HSPD1 mRNA] (PMID 32092105)
- Acetylcysteine affects the reaction [Dinitrochlorobenzene affects the expression of ICAM1 protein] (PMID 30842373)
- Acetylcysteine inhibits the reaction [2,3,5-trichloro-6-phenyl-(1,4)benzoquinone results in increased expression of ICAM1 protein] (PMID 35349355)
- Acetylcysteine inhibits the reaction [Dimethyl Fumarate inhibits the reaction [TNF protein results in increased expression of ICAM1 mRNA]] (PMID 26683377)
- Acetylcysteine inhibits the reaction [Norepinephrine results in increased expression of ICAM1 mRNA] (PMID 23114885)
- Acetylcysteine inhibits the reaction [Particulate Matter results in increased expression of ICAM1 mRNA] (PMID 10792388)
- Acetylcysteine inhibits the reaction [Particulate Matter results in increased expression of ICAM1 protein] (PMID 10792388, 25876056, 29329563)
- Acetylcysteine inhibits the reaction [Sodium Fluoride results in increased expression of ICAM1 protein] (PMID 22093110)
- Acetylcysteine inhibits the reaction [tetrachlorobenzoquinone results in increased expression of ICAM1 protein] (PMID 26901245)
- Acetylcysteine inhibits the reaction [Tin Fluorides results in increased expression of ICAM1 protein] (PMID 22093110)
- Acetylcysteine inhibits the reaction [TNF protein results in increased expression of ICAM1 protein] (PMID 17666914)
- Acetylcysteine inhibits the reaction [Vehicle Emissions results in increased expression of ICAM1 mRNA] (PMID 10792388)
- Acetylcysteine inhibits the reaction [Vehicle Emissions results in increased expression of ICAM1 protein] (PMID 10792388)
- Acetylcysteine inhibits the reaction [elesclomol results in increased expression of IER5 mRNA] (PMID 18723479)
- Acetylcysteine inhibits the reaction [Dieldrin inhibits the reaction [Poly I-C results in increased expression of IFIT2 mRNA]] (PMID 34051100)
- Acetylcysteine inhibits the reaction [Cadmium Chloride results in increased expression of IFNG protein] (PMID 26138014)
- Acetylcysteine inhibits the reaction [Eosine I Bluish results in increased expression of IFNG mRNA] (PMID 22440610)
- Acetylcysteine inhibits the reaction [Formaldehyde results in decreased expression of IFNG mRNA] (PMID 18849615)
- Acetylcysteine inhibits the reaction [Particulate Matter results in increased secretion of IFNG protein] (PMID 32620109)
- Acetylcysteine inhibits the reaction [elesclomol results in increased expression of IFRD1 mRNA] (PMID 18723479)
- Acetylcysteine inhibits the reaction [Cadmium Chloride results in increased expression of IGF1 protein] (PMID 26138014)
- Acetylcysteine inhibits the reaction [[IGF1 protein co-treated with Estradiol] results in increased expression of JUN protein] (PMID 17458902)
- Acetylcysteine inhibits the reaction [[IGF1 protein co-treated with Estradiol] results in increased phosphorylation of IRS1 protein] (PMID 17458902)
- Acetylcysteine inhibits the reaction [[IGF1 protein co-treated with Estradiol] results in increased phosphorylation of MAPK1 protein] (PMID 17458902)
- Acetylcysteine inhibits the reaction [[IGF1 protein co-treated with Estradiol] results in increased phosphorylation of MAPK3 protein] (PMID 17458902)
- Acetylcysteine inhibits the reaction [Cadmium Chloride results in increased expression of IGFBP1 protein] (PMID 26138014)
- Acetylcysteine inhibits the reaction [Cadmium Chloride results in decreased expression of IGFBP2 protein] (PMID 26138014)
- Acetylcysteine inhibits the reaction [Cadmium Chloride results in decreased secretion of IGFBP4 protein] (PMID 26138014)
- Acetylcysteine inhibits the reaction [[manganese chloride results in increased abundance of Manganese] which results in increased phosphorylation of IKBKB protein] (PMID 34310962)
- Acetylcysteine inhibits the reaction [Cadmium Chloride results in increased expression of IL10 protein] (PMID 26138014)
- Acetylcysteine inhibits the reaction [Lipopolysaccharides results in increased expression of IL10 mRNA] (PMID 21424515)
- Acetylcysteine inhibits the reaction [Lipopolysaccharides results in increased expression of IL10 protein] (PMID 21424515)
- Acetylcysteine inhibits the reaction [Particulate Matter results in increased secretion of IL10 protein] (PMID 32620109)
- Acetylcysteine inhibits the reaction [Cadmium Chloride results in increased expression of and results in increased secretion of IL13 protein] (PMID 26138014)
- Acetylcysteine inhibits the reaction [Cadmium Chloride results in increased expression of IL15 protein] (PMID 26138014)
- Acetylcysteine inhibits the reaction [Cadmium Chloride results in increased expression of IL16 protein] (PMID 26138014)
- Acetylcysteine inhibits the reaction [[Acrolein co-treated with Lipopolysaccharides] results in increased expression of IL18 protein] (PMID 30205151)
- Acetylcysteine inhibits the reaction [Acrolein promotes the reaction [Lipopolysaccharides results in increased expression of IL18 protein]] (PMID 36055550)
- Acetylcysteine inhibits the reaction [Acrolein results in increased expression of IL18 protein] (PMID 36055550)
- Acetylcysteine inhibits the reaction [[Cadmium Chloride results in increased abundance of Cadmium] which results in increased expression of IL18 mRNA] (PMID 37300869)
- Acetylcysteine inhibits the reaction [[Cadmium Chloride results in increased abundance of Cadmium] which results in increased expression of IL18 protein] (PMID 34510229)
- Acetylcysteine inhibits the reaction [[Cadmium Chloride results in increased abundance of Cadmium] which results in increased secretion of IL18 protein] (PMID 34510229)
- Acetylcysteine inhibits the reaction [hydroquinone results in increased secretion of IL18 protein] (PMID 36646296)
- Acetylcysteine inhibits the reaction [Lipopolysaccharides promotes the reaction [Acrolein results in increased expression of IL18 protein]] (PMID 36055550)
- Acetylcysteine inhibits the reaction [Lipopolysaccharides results in increased secretion of IL18 protein] (PMID 34791735)
- Acetylcysteine inhibits the reaction [piperlongumine results in increased expression of IL18 protein] (PMID 38242274)
- Acetylcysteine inhibits the reaction [saikosaponin D results in increased secretion of IL18 protein] (PMID 37393521)
- Quercetin promotes the reaction [Acetylcysteine inhibits the reaction [Lipopolysaccharides results in increased secretion of IL18 protein]] (PMID 34791735)
- [Acetylcysteine co-treated with IL1A protein] results in increased expression of SOD2 protein (PMID 7476933)
- Acetylcysteine inhibits the reaction [butylphen results in increased expression of IL1A protein] (PMID 28836394)
- Acetylcysteine inhibits the reaction [Cadmium Chloride results in increased expression of IL1A protein] (PMID 26138014)
- Acetylcysteine inhibits the reaction [hydroquinone results in increased expression of IL1A protein] (PMID 28836394)
- Acetylcysteine inhibits the reaction [sodium arsenite results in increased expression of IL1A mRNA] (PMID 24570342)
- Acetylcysteine promotes the reaction [IL1A protein results in increased expression of SOD2 mRNA] (PMID 7476933)
- Acetylcysteine promotes the reaction [PIK3R1 protein modified form inhibits the reaction [butylphen results in increased expression of IL1A protein]] (PMID 28836394)
- Acetylcysteine promotes the reaction [PIK3R1 protein modified form inhibits the reaction [hydroquinone results in increased expression of IL1A protein]] (PMID 28836394)
- Acetylcysteine affects the reaction [diallyl trisulfide results in increased expression of and results in increased cleavage of IL1B protein] (PMID 38821455)
- [Acetylcysteine co-treated with Cobalt] results in decreased expression of IL1B protein (PMID 32805375)
- Acetylcysteine inhibits the reaction [2,3,5-trichloro-6-phenyl-(1,4)benzoquinone results in increased expression of IL1B protein] (PMID 35349355)
- Acetylcysteine inhibits the reaction [2,3,5-trichloro-6-phenyl-(1,4)benzoquinone results in increased expression of IL1B protein modified form] (PMID 30977640)
- Acetylcysteine inhibits the reaction [2,4-decadienal results in increased expression of and results in increased secretion of IL1B protein] (PMID 16014734)
- Acetylcysteine inhibits the reaction [Acetaminophen results in increased expression of IL1B mRNA] (PMID 26801986)
- Acetylcysteine inhibits the reaction [[Acrolein co-treated with Lipopolysaccharides] results in increased expression of IL1B protein] (PMID 30205151)
- Acetylcysteine inhibits the reaction [Acrolein promotes the reaction [Lipopolysaccharides results in increased expression of IL1B mRNA]] (PMID 36055550)
- Acetylcysteine inhibits the reaction [Acrolein promotes the reaction [Lipopolysaccharides results in increased expression of IL1B protein]] (PMID 36055550)
- Acetylcysteine inhibits the reaction [Acrolein results in increased expression of IL1B mRNA] (PMID 36055550)
- Acetylcysteine inhibits the reaction [Acrolein results in increased expression of IL1B protein] (PMID 34238121, 36055550)
- Acetylcysteine inhibits the reaction [bisphenol A promotes the reaction [Selenium deficiency results in increased expression of IL1B mRNA]] (PMID 37422542)
- Acetylcysteine inhibits the reaction [bisphenol A promotes the reaction [Selenium deficiency results in increased expression of IL1B protein]] (PMID 37422542)
- Acetylcysteine inhibits the reaction [[Cadmium Chloride co-treated with Lipopolysaccharides] results in increased cleavage of IL1B protein] (PMID 26809137)
- Acetylcysteine inhibits the reaction [[Cadmium Chloride results in increased abundance of Cadmium] which results in increased expression of IL1B mRNA] (PMID 37300869)
- Acetylcysteine inhibits the reaction [[Cadmium Chloride results in increased abundance of Cadmium] which results in increased expression of IL1B protein] (PMID 34510229)
- Acetylcysteine inhibits the reaction [[Cadmium Chloride results in increased abundance of Cadmium] which results in increased secretion of IL1B protein] (PMID 34510229)
- Acetylcysteine inhibits the reaction [Cadmium Chloride results in increased secretion of IL1B protein] (PMID 26138014)
- Acetylcysteine inhibits the reaction [Chlorpyrifos results in increased secretion of IL1B protein] (PMID 26435000)
- Acetylcysteine inhibits the reaction [cobaltous chloride results in increased secretion of IL1B protein] (PMID 21779360)
- Acetylcysteine inhibits the reaction [Cobalt results in increased expression of IL1B protein modified form] (PMID 32805375)
- Acetylcysteine inhibits the reaction [hydroquinone results in increased expression of and results in increased secretion of IL1B protein] (PMID 36646296)
- Acetylcysteine inhibits the reaction [[IL1B protein co-treated with Oligomycins] results in increased expression of PTGS2 protein] (PMID 24609059)
- Acetylcysteine inhibits the reaction [IL1B protein results in increased abundance of Reactive Oxygen Species] (PMID 19281832, 27393034)
- Acetylcysteine inhibits the reaction [IL1B protein results in increased expression of RELA protein modified form] (PMID 27393034)
- Acetylcysteine inhibits the reaction [IL1B protein results in increased expression of VCAM1 mRNA] (PMID 19281832)
- Acetylcysteine inhibits the reaction [IL1B protein results in increased expression of VCAM1 protein] (PMID 19281832)
- Acetylcysteine inhibits the reaction [Imatinib Mesylate results in increased secretion of IL1B protein] (PMID 35190838)
- Acetylcysteine inhibits the reaction [Lipopolysaccharides promotes the reaction [Acrolein results in increased expression of IL1B mRNA]] (PMID 36055550)
- Acetylcysteine inhibits the reaction [Lipopolysaccharides promotes the reaction [Acrolein results in increased expression of IL1B protein]] (PMID 36055550)
- Acetylcysteine inhibits the reaction [Lipopolysaccharides results in increased expression of IL1B mRNA] (PMID 21424515)
- Acetylcysteine inhibits the reaction [Lipopolysaccharides results in increased secretion of IL1B protein] (PMID 34791735)
- Acetylcysteine inhibits the reaction [Particulate Matter results in increased expression of IL1B mRNA] (PMID 32687961)
- Acetylcysteine inhibits the reaction [Particulate Matter results in increased expression of IL1B protein] (PMID 22867088)
- Acetylcysteine inhibits the reaction [Particulate Matter results in increased secretion of IL1B protein] (PMID 32620109)
- Acetylcysteine inhibits the reaction [[Peanut Oil results in increased abundance of Particulate Matter] which results in increased expression of IL1B mRNA] (PMID 30878009)
- Acetylcysteine inhibits the reaction [[Peanut Oil results in increased abundance of Particulate Matter] which results in increased expression of IL1B protein] (PMID 30878009)
- Acetylcysteine inhibits the reaction [piperlongumine results in increased expression of IL1B protein] (PMID 38242274)
- Acetylcysteine inhibits the reaction [saikosaponin D results in increased secretion of IL1B protein] (PMID 37393521)
- Acetylcysteine inhibits the reaction [sodium arsenite results in increased expression of IL1B mRNA] (PMID 24570342)
- Acetylcysteine inhibits the reaction [tetrachlorobenzoquinone results in increased expression of IL1B protein] (PMID 26901245)
- Acetylcysteine inhibits the reaction [tetrachlorobenzoquinone results in increased secretion of IL1B protein modified form] (PMID 26901245)
- Acetylcysteine inhibits the reaction [TNF protein results in increased secretion of IL1B protein] (PMID 23940760)
